an N(4)-{beta-D-Gal-(1->4)-beta-D-GlcNAc-(1->2)-alpha-D-Man-(1->3)-[beta-D-GlcNAc-(1->4)]-[alpha-Neu5Ac-(2->3)-beta-D-Gal-(1->4)-beta-D-GlcNAc-(1->2)-alpha-D-Man-(1->6)]-beta-D-Man-(1->4)-beta-D-GlcNAc-(1->4)-[alpha-L-Fuc-(1->6)]-beta-D-GlcNAc}-L-asparaginyl-[protein] + CMP-N-acetyl-beta-neuraminate = an N(4)-{alpha-Neu5Ac-(2->6)-beta-D-Gal-(1->4)-beta-D-GlcNAc-(1->2)-alpha-D-Man-(1->3)-[beta-D-GlcNAc-(1->4)]-[alpha-Neu5Ac-(2->3)-beta-D-Gal-(1->4)-beta-D-GlcNAc-(1->2)-alpha-D-Man-(1->6)]-beta-D-Man-(1->4)-beta-D-GlcNAc-(1->4)-[alpha-L-Fuc-(1->6)]-beta-D-GlcNAc}-L-asparaginyl-[protein] + CMP + H(+)
Rhea reaction RHEA:85403

Participants:
- an N(4)-{beta-D-Gal-(1->4)-beta-D-GlcNAc-(1->2)-alpha-D-Man-(1->3)-[beta-D-GlcNAc-(1->4)]-[alpha-Neu5Ac-(2->3)-beta-D-Gal-(1->4)-beta-D-GlcNAc-(1->2)-alpha-D-Man-(1->6)]-beta-D-Man-(1->4)-beta-D-GlcNAc-(1->4)-[alpha-L-Fuc-(1->6)]-beta-D-GlcNAc}-L-asparaginyl-[protein]: GENERIC:20569; reactive part an N(4)-{beta-D-Gal-(1->4)-beta-D-GlcNAc-(1->2)-alpha-D-Man-(1->3)-[beta-D-GlcNAc-(1->4)]-[alpha-Neu5Ac-(2->3)-beta-D-Gal-(1->4)-beta-D-GlcNAc-(1->2)-alpha-D-Man-(1->6)]-beta-D-Man-(1->4)-beta-D-GlcNAc-(1->4)-[alpha-L-Fuc-(1->6)]-beta-D-GlcNAc}-L-Asn residue (CHEBI:234336)
- CMP-N-acetyl-beta-neuraminate [CMP-N-acetyl-β-neuraminate(2−)]: CHEBI:57812; formula C20H29N4O16P, charge -2; SMILES CC(=O)N[C@H]1[C@H]([C@H](O)[C@H](O)CO)O[C@](OP(=O)([O-])OC[C@H]2O[C@@H](n3ccc(N)nc3=O)[C@H](O)[C@@H]2O)(C(=O)[O-])C[C@@H]1O
- an N(4)-{alpha-Neu5Ac-(2->6)-beta-D-Gal-(1->4)-beta-D-GlcNAc-(1->2)-alpha-D-Man-(1->3)-[beta-D-GlcNAc-(1->4)]-[alpha-Neu5Ac-(2->3)-beta-D-Gal-(1->4)-beta-D-GlcNAc-(1->2)-alpha-D-Man-(1->6)]-beta-D-Man-(1->4)-beta-D-GlcNAc-(1->4)-[alpha-L-Fuc-(1->6)]-beta-D-GlcNAc}-L-asparaginyl-[protein]: GENERIC:20570; reactive part an N(4)-{alpha-Neu5Ac-(2->6)-beta-D-Gal-(1->4)-beta-D-GlcNAc-(1->2)-alpha-D-Man-(1->3)-[beta-D-GlcNAc-(1->4)]-[alpha-Neu5Ac-(2->3)-beta-D-Gal-(1->4)-beta-D-GlcNAc-(1->2)-alpha-D-Man-(1->6)]-beta-D-Man-(1->4)-beta-D-GlcNAc-(1->4)-[alpha-L-Fuc-(1->6)]-beta-D-GlcNAc}-L-Asn residue (CHEBI:234335)
- CMP [cytidine 5'-monophosphate(2−)]: CHEBI:60377; formula C9H12N3O8P, charge -2; SMILES Nc1ccn([C@@H]2O[C@H](COP(=O)([O-])[O-])[C@@H](O)[C@H]2O)c(=O)n1
- H(+) [hydron]: CHEBI:15378; formula H, charge 1; SMILES [H+]
Reaction SMILES (left to right): *N[C@@H](CC(=O)N[C@@H]1O[C@H](CO[C@]2([H])O[C@@H](C)[C@@H](O)[C@@H](O)[C@@H]2O)[C@@H](O[C@@H]2O[C@H](CO)[C@@H](O[C@@H]3O[C@H](CO[C@H]4O[C@H](CO)[C@@H](O)[C@H](O)[C@@H]4O[C@@H]4O[C@H](CO)[C@@H](O[C@@H]5O[C@H](CO)[C@H](O)[C@H](O[C@]6(C(=O)[O-])C[C@H](O)[C@@H](NC(C)=O)[C@]([H])([C@H](O)[C@H](O)CO)O6)[C@H]5O)[C@H](O)[C@H]4NC(C)=O)[C@@H](O[C@@H]4O[C@H](CO)[C@@H](O)[C@H](O)[C@H]4NC(C)=O)[C@H](O[C@H]4O[C@H](CO)[C@@H](O)[C@H](O)[C@@H]4O[C@@H]4O[C@H](CO)[C@@H](O[C@@H]5O[C@H](CO)[C@H](O)[C@H](O)[C@H]5O)[C@H](O)[C@H]4NC(C)=O)[C@@H]3O)[C@H](O)[C@H]2NC(C)=O)[C@H](O)[C@H]1NC(C)=O)C(*)=O.[H][C@@]1([C@H](O)[C@H](O)CO)O[C@](OP(=O)([O-])OC[C@H]2O[C@@H](N3C=CC(N)=NC3=O)[C@H](O)[C@@H]2O)(C(=O)[O-])C[C@H](O)[C@H]1NC(C)=O>>*N[C@@H](CC(=O)N[C@@H]1O[C@H](CO[C@]2([H])O[C@@H](C)[C@@H](O)[C@@H](O)[C@@H]2O)[C@@H](O[C@@H]2O[C@H](CO)[C@@H](O[C@@H]3O[C@H](CO[C@H]4O[C@H](CO)[C@@H](O)[C@H](O)[C@@H]4O[C@@H]4O[C@H](CO)[C@@H](O[C@@H]5O[C@H](CO)[C@H](O)[C@H](O[C@]6(C(=O)[O-])C[C@H](O)[C@@H](NC(C)=O)[C@]([H])([C@H](O)[C@H](O)CO)O6)[C@H]5O)[C@H](O)[C@H]4NC(C)=O)[C@@H](O[C@@H]4O[C@H](CO)[C@@H](O)[C@H](O)[C@H]4NC(C)=O)[C@H](O[C@H]4O[C@H](CO)[C@@H](O)[C@H](O)[C@@H]4O[C@@H]4O[C@H](CO)[C@@H](O[C@@H]5O[C@H](CO[C@]6(C(=O)[O-])C[C@H](O)[C@@H](NC(C)=O)[C@]([H])([C@H](O)[C@H](O)CO)O6)[C@H](O)[C@H](O)[C@H]5O)[C@H](O)[C@H]4NC(C)=O)[C@@H]3O)[C@H](O)[C@H]2NC(C)=O)[C@H](O)[C@H]1NC(C)=O)C(*)=O.NC1=NC(=O)N([C@@H]2O[C@H](COP(=O)([O-])[O-])[C@@H](O)[C@H]2O)C=C1.[H+]
Status: approved, chemically balanced.

Enzymes curated in Swiss-Prot (3 proteins, 3 organisms):
- Homo sapiens (Human): ST6GAL1, Beta-galactoside alpha-2,6-sialyltransferase 1 (P15907; physiological direction left-to-right; experimental; PMID:37632720)
- Mus musculus (Mouse): St6gal1, Beta-galactoside alpha-2,6-sialyltransferase 1 (Q64685; physiological direction left-to-right; by similarity)
- Rattus norvegicus (Rat): St6gal1, Beta-galactoside alpha-2,6-sialyltransferase 1 (P13721; physiological direction left-to-right; by similarity)

Literature: PMID:37632720
